Pathway figure: Genetics of Pulmonary Arterial Hypertension
Paper: The Genetics of Pulmonary Arterial Hypertension. Eric D. Austin, et al. Circ Res. ;115(1):189-202. PMC4137413, Figure 2
Text mining of the figure suggests these Homo sapiens genes: BMPR2, CAV1, EIF2AK4, KCNK3

Caption: Genes with mutations known to associate with PAH are shown in red, with possible resultant effects of the actions briefly listed. Of note, Smad-independent effects of BMP signaling abnormalities are not shown but may contribute to PAH pathogenesis, such as alterations in cytoskeletal dynamics, cell survival, and mitochondrial metabolism.
